hematopoietic Bcl-2-related protein A1
KEGG ortholog K02162
Symbol: BCL2A1

Pathways:
  NF-kappa B signaling pathway (map04064)
  Apoptosis (map04210)
  Transcriptional misregulation in cancer (map05202)
  Acute myeloid leukemia (map05221)

Genes in model organisms:
  Homo sapiens (human): BCL2A1
  Mus musculus (house mouse): Bcl2a1a, Bcl2a1b, Bcl2a1c, Bcl2a1d
  Rattus norvegicus (rat): Bcl2a1

References:
  Loeb DM. WT1 influences apoptosis through transcriptional regulation of Bcl-2 family members. Cell Cycle 5:1249-53 (2006) doi:10.4161/cc.5.12.2807
  Karsan A et al. Cloning of human Bcl-2 homologue: inflammatory cytokines induce human A1 in cultured endothelial cells. Blood 87:3089-96 (1996) PMID:8605321
